# G1/S-specific cyclin-D1 (CCND1, UniProt P24385)

Organism: Homo sapiens

## Regulation
CDC2-PCNA-CCNB1-GADD45B complex activates (+) [G1/S-specific cyclin-D1:Cyclin-dependent kinase 4:Proliferating cell nuclear antigen]
Proliferating cell nuclear antigen activates (+) [G1/S-specific cyclin-D1:Cyclin-dependent kinase 4:Proliferating cell nuclear antigen]
[G1/S-specific cyclin-D1:Cyclin-dependent kinase 4:Proliferating cell nuclear antigen] activates (+) [Retinoblastoma-associated protein:Transcription factor E2F1]

## Function
Regulatory component of the cyclin D1-CDK4 (DC) complex that phosphorylates and inhibits members of the retinoblastoma (RB) protein family including RB1 and regulates the cell-cycle during G(1)/S transition. Phosphorylation of RB1 allows dissociation of the transcription factor E2F from the RB/E2F complex and the subsequent transcription of E2F target genes which are responsible for the progression through the G(1) phase. Hypophosphorylates RB1 in early G(1) phase. Cyclin D-CDK4 complexes are major integrators of various mitogenenic and antimitogenic signals. Also substrate for SMAD3, phosphorylating SMAD3 in a cell-cycle-dependent manner and repressing its transcriptional activity. Component of the ternary complex, cyclin D1/CDK4/CDKN1B, required for nuclear translocation and activity of the cyclin D-CDK4 complex. Exhibits transcriptional corepressor activity with INSM1 on the NEUROD1 and INS promoters in a cell cycle-independent manner.